MNXR113338: 3-O-alpha-D-glucopyranosyl-D-glucopyranose:phosphate beta-D-glucosyltransferase

Reaction: beta-D-glucose 1-phosphate (MNXM1106066) + D-glucose (MNXM1364061) = nigerose (MNXM2409) + phosphate (MNXM9)
Mass and charge balanced.
EC numbers: 2.4.1.279 (nigerose phosphorylase)

The same reaction in each source database:
- KEGG R09941 (3-O-alpha-D-glucopyranosyl-D-glucopyranose:phosphate beta-D-glucosyltransferase): Nigerose + Orthophosphate <=> D-Glucose + beta-D-Glucose 1-phosphate
- MetaCyc RXN-12958: nigerose + phosphate = D-glucopyranose + beta-D-glucopyranose 1-phosphate
- Rhea 32523: nigerose + phosphate = beta-D-glucose 1-phosphate + D-glucose
- ModelSEED rxn16781 (3-O-alpha-D-glucopyranosyl-D-glucopyranose:phosphate beta-D-glucosyltransferase; R09941): Phosphate + Nigerose = D-Glucose + beta-D-Glucose 1-phosphate
